insulin-responsive sequence DNA-binding protein 1
KEGG ortholog K24470
Symbol: SNED1, IRE-BP1

[Functional classification]
KEGG Orthology (KO) > Brite Hierarchies > Protein families: signaling and cellular processes > Domain-containing proteins not elsewhere classified
Domain-containing proteins not elsewhere classified > EGF-like domain-containing proteins > hEGF / cEGF domain-containing proteins

[Genes in model organisms]
Homo sapiens (human): SNED1
Mus musculus (house mouse): Sned1
Rattus norvegicus (rat): Sned1
Danio rerio (zebrafish): sned1

[References]
Villafuerte BC et al. Insulin-response element-binding protein 1: a novel Akt substrate involved in transcriptional action of insulin. J Biol Chem 279:36650-9 (2004) doi:10.1074/jbc.M404349200
